Pathway figure: Metabolic response induced by parasitic plant-fungus interactions hinder amino sugar and nucleotide sugar metabolism in the host
Paper: Metabolic response induced by parasitic plant-fungus interactions hinder amino sugar and nucleotide sugar metabolism in the host. Dong-Kyu Lee, et al. Sci Rep. 2016;6:37434. PMC5124995, F5

Caption: Red arrows indicate increases in metabolites or pathway activity; blue arrows indicate the opposite effect.
